Kcnip2 (MGI:MGI:2135916)
Organism: Mus musculus
Type: Gene Ontology causal activity model

Other statements:
- Kcnip2 (located in plasma membrane) [sequence orthology: PMID 11263977]